clothianidin
Insecta, Comparative Toxicogenomics Database, MeSH C480342

Interactions in context:
- CYP2C19 polymorphism affects the metabolism of clothianidin (PMID 39025286)
- CYP3A4 polymorphism affects the metabolism of clothianidin (PMID 39025286)
